# esr2b, estrogen receptor 2b (Danio rerio)

Lipid-related gene in the LIPID MAPS Proteome Database (LMP011528). Gene ID 317733. UniProt Q5PR29.

Synonyms: ER[b]1; zfER[b]1; zfER-beta1
Similarity: Belongs to the nuclear hormone receptor family.
Similarity: Belongs to the nuclear hormone receptor family. NR3 subfamily.
Similarity: Contains nuclear receptor DNA-binding domain.
Subcellular Location: Nucleus .
GO function: estrogen receptor activity (IEA); sequence-specific DNA binding (IEA); sequence-specific DNA binding transcription factor activity (IEA); steroid binding (IEA); zinc ion binding (IEA)
GO process: intracellular estrogen receptor signaling pathway (IEA); transcription, DNA-templated (IEA)
GO component: nucleus (IEA)
Domains: Estrogen receptor beta, N-terminal; Estrogen receptor beta/gamma; Nuclear hormone receptor, ligand-binding; Nuclear hormone receptor, ligand-binding, core; Oestrogen receptor/oestrogen-related receptor; Steroid hormone receptor; Zinc finger, NHR/GATA-type; Zinc finger, nuclear hormone receptor-type